Organism: Methanocaldococcus jannaschii (strain ATCC 43067 / DSM 2661 / JAL-1 / JCM 10045 / NBRC 100440) (Methanococcus jannaschii)

Sub-pathway: 5-aminolevulinate from L-glutamyl-tRNA(Glu)
Step 1 of 2: Glutamyl-tRNA reductase, gene hemA (MJ0143), UniProt Q60172, EC 1.2.1.70
  (S)-4-amino-5-oxopentanoate + tRNA(Glu) + NADP(+) = L-glutamyl-tRNA(Glu) + NADPH + H(+) [RHEA:12344]
  Function: Catalyzes the NADPH-dependent reduction of glutamyl-tRNA(Glu) to glutamate 1-semialdehyde (GSA).
  Evidence for the pathway: by sequence model
Step 2 of 2: Glutamate-1-semialdehyde 2,1-aminomutase, gene hemL (MJ0603), UniProt Q58020, EC 5.4.3.8
  (S)-4-amino-5-oxopentanoate = 5-aminolevulinate [RHEA:14265]
  Cofactors: pyridoxal 5'-phosphate
  Location: Cytoplasm

Sub-pathway: coproporphyrinogen-III from 5-aminolevulinate
Step 1 of 4: Delta-aminolevulinic acid dehydratase, gene hemB (MJ0643), UniProt Q60178, EC 4.2.1.24
  2 5-aminolevulinate = porphobilinogen + 2 H2O + H(+) [RHEA:24064]
  Cofactors: Zn(2+)
Step 2 of 4: Probable porphobilinogen deaminase, gene hemC (MJ0569), UniProt Q57989, EC 2.5.1.61
  4 porphobilinogen + H2O = hydroxymethylbilane + 4 NH4(+) [RHEA:13185]
  Cofactors: dipyrromethane
Step 3 of 4: Putative uroporphyrinogen-III synthase, gene hemD (MJ0994), UniProt Q58401, EC 4.2.1.75
  hydroxymethylbilane = uroporphyrinogen III + H2O [RHEA:18965]

Pathway: protoporphyrin-IX biosynthesis (porphyrin-containing compound metabolism) in Methanocaldococcus jannaschii (strain ATCC 43067 / DSM 2661 / JAL-1 / JCM 10045 / NBRC 100440) (Methanococcus jannaschii).
